DnaJ homolog subfamily C member 12
KEGG ortholog K09532
Symbol: DNAJC12

Diseases
- Phenylketonuria (H00167)

Functional classification
- KEGG Orthology (KO) > Brite Hierarchies > Protein families: genetic information processing > Chaperones and folding catalysts
- Chaperones and folding catalysts > Heat shock proteins > HSP40 / DNAJ

Genes in model organisms
- Homo sapiens (human): DNAJC12
- Mus musculus (house mouse): Dnajc12
- Drosophila melanogaster (fruit fly): jdp
- Caenorhabditis elegans (nematode): K07F5.16
- Rattus norvegicus (rat): Dnajc12
- Danio rerio (zebrafish): dnajc12

References
- Lee J et al. Characterization of JDP genes, an evolutionarily conserved J domain-only protein family, from human and moths. Biochim Biophys Acta 1491:355-63 (2000) PMID:10760603
